# acyl-CoA,reduced acceptor:oxygen oxidoreductase (15,16 cis-dehydrogenating)
KEGG reaction R11643

Equation
(9Z,12Z)-Hexadeca-9,12-dienoyl-CoA + Reduced acceptor + Oxygen <=> (9Z,12Z)-Hexadeca-9,12,15-trienoyl-CoA + Acceptor + 2 H2O

Compounds
  H2O (C00001, H2O)
  Oxygen (C00007, O2)
  Acceptor (C00028)
  Reduced acceptor (C00030)
  (9Z,12Z)-Hexadeca-9,12-dienoyl-CoA (C21000, C37H62N7O17P3S)
  (9Z,12Z)-Hexadeca-9,12,15-trienoyl-CoA (C21528, C37H60N7O17P3S)

Substrate-product pairs
  (9Z,12Z)-Hexadeca-9,12-dienoyl-CoA / (9Z,12Z)-Hexadeca-9,12,15-trienoyl-CoA (RC02235)

Enzymes
  acyl-CoA 15-desaturase (EC 1.14.19.13)
